Nucleotides (cpd27689) in ModelSEED biochemistry

formula C5H6O3R4, charge 0; SMILES *OC[C@H]1O[C@@H](*)[C@H](*)[C@@H]1O*

Synonyms: a nucleoside phosphate; a nucleotide; nucleotide

MetaCyc Nucleotides

Formed in:
- Nucleotides [outside] <=> Nucleotides [inside] (rxn29319)
- H+ [outside] + Nucleotides [outside] <=> H+ [inside] + Nucleotides [inside] (rxn29851)
Consumed in:
- Deoxy-Ribonucleosides + Nucleotides <=> Deoxy-Ribonucleoside-Monophosphates + Nucleosides (rxn20464, EC 2.7.1.77)
- H2O + Nucleotides <=> Phosphate + Nucleosides (rxn20466, EC 3.1.3.31)